EC 2.7.1.122: xylitol kinase

Other names: Xylitol phosphotransferase
Class: Transferases (EC 2.-.-.-) > Transferring phosphorus-containing groups (EC 2.7.-.-) > Phosphotransferases with an alcohol group as acceptor (EC 2.7.1.-)
Reaction catalysed:
- xylitol + ATP = xylitol 5-phosphate + ADP + H(+)
Rhea reactions: xylitol + ATP = xylitol 5-phosphate + ADP + H(+) (RHEA:20209)
